Pathway figure: Targeting cell death: a promising approach for colorectal cancer therapy
Paper: Targeting cell death: a promising approach for colorectal cancer therapy. Chengfeng Xiao, et al. Cancer Cell Int. 2026;26(NA). PMC13202956, F3
Possible Homo sapiens genes, matched automatically to the figure's text: SLC31A1, CCS, ATP7B, ACSL4, LPCAT3, MBOAT1, MBOAT2, GPX4, COX17, SOD1, SLC7A11, FDX1, LIAS, DLAT, FES

Caption: Cellular Regulatory Pathways of Ferroptosis, Cuproptosis, and Disulfidptosis (A) Ferroptosis Regulatory Pathways: The accumulation of intracellular lipid peroxides and the imbalance of redox systems, including GPX4 and SLC7A11, lead to cell membrane damage and cell death, triggering ferroptosis. (B) Cuproptosis Regulatory Pathways: Copper ions entering the cell bind to sulfurylated tricarboxylic acid cycle proteins, leading to instability of Fe-S cluster proteins and promoting toxic stress within mitochondria, ultimately resulting in cuproptosis. (C) Disulfidptosis Regulatory Pathways: Under conditions of high SLC7A11 expression and glucose starvation, there is excessive consumption of NADPH, leading to the abnormal accumulation of disulfides such as cystine, inducing disulfide stress and rapid cell death
